# VPS4B
Organism: Homo sapiens
Identifier: O75351
Protein name: Vacuolar protein sorting-associated protein 4B

Regulation collected from pathway and interaction resources:
- ATM (Serine-protein kinase ATM) acts on VPS4B [SPIKE; PMID 17525332]
- Signalling regulators without a cited paper, each activates VPS4B: CASP8 [Cui2007, Wang]
- Signalling regulators without a cited paper, each activates (majority of sources) or inhibits VPS4B: TRAF2 [Cui2007, Wang]
- hsa-miR-125b targets the mRNA of VPS4B [miRTarBase; PMID 25403182]
- Binding partners, no direction known: CHMP1A [DIP, HINT, HPRD, HuRI; PMID 17928862, 14505570]; CHMP1B [DIP, HINT, HPRD, Wang; PMID 17928862, 14505570]; CHMP2A [HINT, HPRD; PMID 14505570, 15173323]; CHMP2B [DIP, HINT; PMID 17928862]; CHMP5 [HuRI, IntAct, KEGG, Wang; PMID 25416956, 32296183]; IST1 [ELM, HINT; PMID 25657007, 26011858]; VPS4A [HINT, HPRD; PMID 11563910, 12594041, 33961781]; VTA1 [KEGG, Wang]

Intercellular roles and location: intracellular